a 1-acyl-sn-glycero-3-phosphoethanolamine + octadecanoyl-CoA = 1-acyl-2-octadecanoyl-sn-glycero-3-phosphoethanolamine + CoA
Rhea reaction RHEA:37771

Participants:
- a 1-acyl-sn-glycero-3-phosphoethanolamine [1-acyl-sn-glycero-3-phosphoethanolamine zwitterion]: CHEBI:64381; formula C6H13NO7PR, charge 0; SMILES [1*]C(=O)OC[C@@H](O)COP(=O)([O-])OCC[NH3+]
- octadecanoyl-CoA [stearoyl-CoA(4−)]: CHEBI:57394; formula C39H66N7O17P3S, charge -4; SMILES CCCCCCCCCCCCCCCCCC(=O)SCCNC(=O)CCNC(=O)[C@H](O)C(C)(C)COP(=O)([O-])OP(=O)([O-])OC[C@H]1O[C@@H](n2cnc3c(N)ncnc32)[C@H](O)[C@@H]1OP(=O)([O-])[O-]
- 1-acyl-2-octadecanoyl-sn-glycero-3-phosphoethanolamine [1-acyl-2-stearoyl-sn-glycero-3-phosphoethanolamine zwitterion]: CHEBI:75264; formula C24H47NO8PR, charge 0; SMILES *C(=O)OC[C@H](COP(=O)([O-])OCC[NH3+])OC(=O)CCCCCCCCCCCCCCCCC
- CoA [coenzyme A(4−)]: CHEBI:57287; formula C21H32N7O16P3S, charge -4; SMILES CC(C)(COP(=O)([O-])OP(=O)([O-])OC[C@H]1O[C@@H](n2cnc3c(N)ncnc32)[C@H](O)[C@@H]1OP(=O)([O-])[O-])[C@@H](O)C(=O)NCCC(=O)NCCS
Reaction SMILES (left to right): [1*]C(=O)OC[C@@H](O)COP(=O)([O-])OCC[NH3+].CCCCCCCCCCCCCCCCCC(=O)SCCNC(=O)CCNC(=O)[C@H](O)C(C)(C)COP(=O)([O-])OP(=O)([O-])OC[C@H]1O[C@@H](N2C=NC3=C2N=CN=C3N)[C@H](O)[C@@H]1OP(=O)([O-])[O-]>>*C(=O)OC[C@H](COP(=O)([O-])OCC[NH3+])OC(=O)CCCCCCCCCCCCCCCCC.CC(C)(COP(=O)([O-])OP(=O)([O-])OC[C@H]1O[C@@H](N2C=NC3=C2N=CN=C3N)[C@H](O)[C@@H]1OP(=O)([O-])[O-])[C@@H](O)C(=O)NCCC(=O)NCCS
Status: approved, chemically balanced.
Gene Ontology function: GO:0106262 1-acylglycerophosphoethanolamine O-acyltransferase activity
Specific form of: a 1-acyl-sn-glycero-3-phosphoethanolamine + an acyl-CoA = a 1,2-diacyl-sn-glycero-3-phosphoethanolamine + CoA (RHEA:32995)

Enzymes curated in Swiss-Prot (2 proteins, 2 organisms):
- Homo sapiens (Human): LPCAT4, Lysophospholipid acyltransferase LPCAT4 (Q643R3; physiological direction left-to-right; experimental; PMID:18458083)
- Mus musculus (Mouse): Lpcat4, Lysophospholipid acyltransferase LPCAT4 (Q6NVG1; physiological direction left-to-right; by similarity)

Literature: PMID:18458083
